1'-[1,2-diacyl-sn-glycero-3-phospho],3'-[1-acyl-sn-glycero-3-phospho]-glycerol + a 1,2-diacyl-sn-glycero-3-phosphocholine = a cardiolipin + a 1-acyl-sn-glycero-3-phosphocholine
Rhea reaction RHEA:33731

Left side:
- 1'-[1,2-diacyl-sn-glycero-3-phospho],3'-[1-acyl-sn-glycero-3-phospho]-glycerol [2-monolysocardiolipin(2−)]: CHEBI:64743; formula C12H17O16P2R3, charge -2; SMILES [1*]C(=O)OC[C@H](COP(=O)([O-])OCC(O)COP(=O)([O-])OC[C@H](O)COC([3*])=O)OC([2*])=O
- a 1,2-diacyl-sn-glycero-3-phosphocholine [1,2-diacyl-sn-glycero-3-phosphocholine]: CHEBI:57643; formula C10H18NO8PR2, charge 0; SMILES [1*]C(=O)OC[C@H](COP(=O)([O-])OCC[N+](C)(C)C)OC([2*])=O
Right side:
- a cardiolipin [cardiolipin(2−)]: CHEBI:62237; formula C13H16O17P2R4, charge -2; SMILES [1*]C(=O)OC[C@H](COP(=O)([O-])OCC(O)COP(=O)([O-])OC[C@@H](COC([3*])=O)OC([4*])=O)OC([2*])=O
- a 1-acyl-sn-glycero-3-phosphocholine [1-O-acyl-sn-glycero-3-phosphocholine]: CHEBI:58168; formula C9H19NO7PR, charge 0; SMILES [1*]C(=O)OC[C@@H](O)COP(=O)([O-])OCC[N+](C)(C)C
Reaction SMILES (left to right): [1*]C(=O)OC[C@H](COP(=O)([O-])OCC(O)COP(=O)([O-])OC[C@H](O)COC([3*])=O)OC([2*])=O.[1*]C(=O)OC[C@]([H])(COP(=O)([O-])OCC[N+](C)(C)C)OC([2*])=O>>[1*]C(=O)OC[C@H](COP(=O)([O-])OCC(O)COP(=O)([O-])OC[C@@H](COC([3*])=O)OC([4*])=O)OC([2*])=O.[1*]C(=O)OC[C@@H](O)COP(=O)([O-])OCC[N+](C)(C)C
Status: approved, chemically balanced.
General form of 12 reaction(s):
- 1'-[1,2-di-(9Z,12Z-octadecadienoyl)-sn-glycero-3-phospho]-3'-[1-(9Z,12Z-octadecadienoyl)-sn-glycero-3-phospho]-glycerol + 1-hexadecanoyl-2-(9Z,12Z-octadecadienoyl)-sn-glycero-3-phosphocholine = 1',3'-bis-[1,2-di-(9Z,12Z-octadecadienoyl)-sn-glycero-3-phospho]-glycerol + 1-hexadecanoyl-sn-glycero-3-phosphocholine (RHEA:43796)
- 1,2-di-(9Z,12Z-octadecadienoyl)-sn-glycero-3-phosphocholine + 1'-[1,2-di-(9Z,12Z-octadecadienoyl)-sn-glycero-3-phospho]-3'-[1-(9Z,12Z-octadecadienoyl)-sn-glycero-3-phospho]-glycerol = 1-(9Z,12Z)-octadecadienoyl-sn-glycero-3-phosphocholine + 1',3'-bis-[1,2-di-(9Z,12Z-octadecadienoyl)-sn-glycero-3-phospho]-glycerol (RHEA:67456)
- 1-tetradecanoyl-sn-glycero-3-phosphocholine + 1',3'-bis-[1,2-di-(9Z,12Z-octadecadienoyl)-sn-glycero-3-phospho]-glycerol = 1-tetradecanoyl-2-(9Z,12Z-octadecadienoyl)-sn-glycero-3-phosphocholine + 1'-[1,2-di-(9Z,12Z-octadecadienoyl)-sn-glycero-3-phospho]-3'-[1-(9Z,12Z-octadecadienoyl)-sn-glycero-3-phospho]-glycerol (RHEA:67488)
- 1-nonadecanoyl-sn-glycero-3-phosphocholine + 1',3'-bis-[1,2-di-(9Z,12Z-octadecadienoyl)-sn-glycero-3-phospho]-glycerol = 1-nonadecanoyl-2-(9Z,12Z-octadecadienoyl)-sn-glycero-3-phosphocholine + 1'-[1,2-di-(9Z,12Z-octadecadienoyl)-sn-glycero-3-phospho]-3'-[1-(9Z,12Z-octadecadienoyl)-sn-glycero-3-phospho]-glycerol (RHEA:67512)
- 1',3'-bis[1,2-di-(9Z-octadecenoyl)-sn-glycero-3-phospho]-glycerol + 1-nonadecanoyl-sn-glycero-3-phosphocholine = 1-nonadecanoyl-2-(9Z-octadecenoyl)-sn-glycero-3-phosphocholine + 1'-[1,2-di-(9Z-octadecenoyl)-sn-glycero-3-phospho]-3'-[1-(9Z-octadecenoyl)-sn-glycero-3-phospho]-glycerol (RHEA:67520)
- 1'-[1,2-di-(9Z-octadecenoyl)-sn-glycero-3-phospho]-3'-[1-(9Z-octadecenoyl)-2-hexadecanoyl-sn-glycero-3-phospho]-glycerol + 1-hexadecanoyl-sn-glycero-3-phosphocholine = 1'-[1,2-di-(9Z-octadecenoyl)-sn-glycero-3-phospho]-3'-[1-(9Z-octadecenoyl)-sn-glycero-3-phospho]-glycerol + 1,2-dihexadecanoyl-sn-glycero-3-phosphocholine (RHEA:67756)
- 1'-[1,2-di-(9Z-octadecenoyl)-sn-glycero-3-phospho]-3'-[1-(9Z-octadecenoyl)-2-(9Z-hexadecenoyl)-sn-glycero-3-phospho]-glycerol + 1-(9Z-hexadecenoyl)-sn-glycero-3-phosphocholine = 1,2-di-(9Z-hexadecenoyl)-sn-glycero-3-phosphocholine + 1'-[1,2-di-(9Z-octadecenoyl)-sn-glycero-3-phospho]-3'-[1-(9Z-octadecenoyl)-sn-glycero-3-phospho]-glycerol (RHEA:67760)
- 1',3'-bis[1,2-di-(9Z-octadecenoyl)-sn-glycero-3-phospho]-glycerol + 1-(9Z-octadecenoyl)-sn-glycero-3-phosphocholine = 1'-[1,2-di-(9Z-octadecenoyl)-sn-glycero-3-phospho]-3'-[1-(9Z-octadecenoyl)-sn-glycero-3-phospho]-glycerol + 1,2-di-(9Z-octadecenoyl)-sn-glycero-3-phosphocholine (RHEA:67764)
- 1'-[1,2-di-(9Z-octadecenoyl)-sn-glycero-3-phospho]-3'-[1-(9Z-octadecenoyl)-2-(9Z,12Z-octadecadienoyl)-sn-glycero-3-phospho]-glycerol + 1-(9Z,12Z)-octadecadienoyl-sn-glycero-3-phosphocholine = 1,2-di-(9Z,12Z-octadecadienoyl)-sn-glycero-3-phosphocholine + 1'-[1,2-di-(9Z-octadecenoyl)-sn-glycero-3-phospho]-3'-[1-(9Z-octadecenoyl)-sn-glycero-3-phospho]-glycerol (RHEA:67768)
- 1'-[1,2-di-(9Z-octadecenoyl)-sn-glycero-3-phospho]-3'-[1-(9Z-octadecenoyl)-2-(9Z-hexadecenoyl)-sn-glycero-3-phospho]-glycerol + 1-hexadecanoyl-sn-glycero-3-phosphocholine = 1-hexadecanoyl-2-(9Z-hexadecenoyl)-sn-glycero-3-phosphocholine + 1'-[1,2-di-(9Z-octadecenoyl)-sn-glycero-3-phospho]-3'-[1-(9Z-octadecenoyl)-sn-glycero-3-phospho]-glycerol (RHEA:67780)
- 1'-[1,2-di-(9Z-octadecenoyl)-sn-glycero-3-phospho]-3'-[1-(9Z-octadecenoyl)-2-hexadecanoyl-sn-glycero-3-phospho]-glycerol + 1-(9Z-hexadecenoyl)-sn-glycero-3-phosphocholine = 1-(9Z-hexadecenoyl)-2-hexadecanoyl-sn-glycero-3-phosphocholine + 1'-[1,2-di-(9Z-octadecenoyl)-sn-glycero-3-phospho]-3'-[1-(9Z-octadecenoyl)-sn-glycero-3-phospho]-glycerol (RHEA:67820)
- 1'-[1,2-di-(9Z,12Z-octadecadienoyl)-sn-glycero-3-phospho]-3'-[1-(9Z,12Z-octadecadienoyl)-sn-glycero-3-phospho]-glycerol + 1,2-di-(9Z-octadecenoyl)-sn-glycero-3-phosphocholine = 1'-[1,2-di-(9Z,12Z-octadecadienoyl)-sn-glycero-3-phospho]-3'-[1-(9Z,12Z-octadecadienoyl)-2-(9Z-octadecenoyl)-sn-glycero-3-phospho]-glycerol + 1-(9Z-octadecenoyl)-sn-glycero-3-phosphocholine (RHEA:67836)

Enzymes curated in Swiss-Prot (12 proteins, 12 organisms):
- Drosophila melanogaster (Fruit fly): Taz, Tafazzin (Q9V6G5; physiological direction left-to-right and right-to-left; experimental; PMID:19416660, PMID:19700766, PMID:22941046, PMID:17082194)
- Saccharomyces cerevisiae (strain ATCC 204508 / S288c) (Baker's yeast): TAZ1, Tafazzin (Q06510; physiological direction left-to-right and right-to-left; experimental; PMID:28202545, PMID:29091407)
- Danio rerio (Zebrafish) (Brachydanio rerio): tafazzin, Tafazzin (F1QCP6; physiological direction left-to-right and right-to-left; by similarity)
- Dictyostelium discoideum (Social amoeba): taz, Taffazin (Q54DX7; physiological direction left-to-right and right-to-left; by similarity)
- Erythrocebus patas (Red guenon) (Cercopithecus patas): TAZ, Tafazzin (Q6IV76; physiological direction left-to-right and right-to-left; by similarity)
- Gorilla gorilla gorilla (Western lowland gorilla): TAFAZZIN, Tafazzin (Q6IV83; physiological direction left-to-right and right-to-left; by similarity)
- Homo sapiens (Human): TAFAZZIN, Tafazzin (Q16635; physiological direction left-to-right and right-to-left; curator inference; PMID:12930833, PMID:19416660)
- Macaca mulatta (Rhesus macaque): TAFAZZIN, Tafazzin (Q6IV77; physiological direction left-to-right and right-to-left; by similarity)
- Mus musculus (Mouse): Tafazzin, Tafazzin (Q91WF0; physiological direction left-to-right and right-to-left; by similarity)
- Pan troglodytes (Chimpanzee): TAFAZZIN, Tafazzin (Q6IV84; physiological direction left-to-right and right-to-left; by similarity)
- Pongo pygmaeus (Bornean orangutan): TAFAZZIN, Tafazzin (Q6IV82; physiological direction left-to-right and right-to-left; by similarity)
- Saimiri sciureus (Common squirrel monkey): TAZ, Tafazzin (Q6IV78; physiological direction left-to-right and right-to-left; by similarity)

Literature: PMID:19700766, PMID:19416660
